MNXR177474: RXN-9462.c

Reaction: UDP (MNXM1102128) + Xyloglucans-Galactose-3 (MNXM728079) = UDP-alpha-D-galactose (MNXM1104754) + Xyloglucans-Xylose (MNXM741475)
Not balanced or not checked.
Compounds:
- UDP (MNXM1102128; chebi:58223), C9H11N2O12P2, charge -3, SMILES O=C1C=CN([C@@H]2O[C@H](COP(=O)([O-])OP(=O)([O-])[O-])[C@@H](O)[C@H]2O)C(=O)N1
- Xyloglucans-Galactose-3 (MNXM728079; seedM:cpd28360), C44H72O38*2, charge 0, SMILES [*]O[C@@H]1O[C@H](CO)[C@@H](O[C@@H]2O[C@H](CO[C@H]3OC[C@@H](O)[C@H](O)[C@H]3O[C@@H]3O[C@H](O)[C@H](O)[C@H](O)[C@H]3O)[C@@H](O[C@@H]3O[C@H](CO[C@H]4OC[C@@H](O)[C@H](O)[C@H]4O)[C@@H](O[C@@H]4O[C@H](CO[C@H]5OC[C@@H](O)[C@H](O)[C@H]5O)[C@@H](O[*])[C@H](O)[C@H]4O)[C@H](O)[C@H]3O)[C@H](O)[C@H]2O)[C@H](O)[C@H]1O
- UDP-alpha-D-galactose (MNXM1104754; chebi:66914), C15H22N2O17P2, charge -2, SMILES O=C1C=CN([C@@H]2O[C@H](COP(=O)([O-])OP(=O)([O-])O[C@H]3O[C@H](CO)[C@H](O)[C@H](O)[C@H]3O)[C@@H](O)[C@H]2O)C(=O)N1
- Xyloglucans-Xylose (MNXM741475; seedM:cpd28361), C39H64O33*2, charge 0, SMILES [*]O[C@@H]1O[C@H](CO)[C@@H](O[C@@H]2O[C@H](CO[C@H]3OC[C@@H](O)[C@H](O)[C@H]3O)[C@@H](O[C@@H]3O[C@H](CO[C@H]4OC[C@@H](O)[C@H](O)[C@H]4O)[C@@H](O[C@@H]4O[C@H](CO[C@H]5OC[C@@H](O)[C@H](O)[C@H]5O)[C@@H](O[*])[C@H](O)[C@H]4O)[C@H](O)[C@H]3O)[C@H](O)[C@H]2O)[C@H](O)[C@H]1O

The same reaction in each source database:
- ModelSEED rxn25587 (RXN-9462.c): UDP-galactose + Xyloglucans-Xylose = UDP + Xyloglucans-Galactose-3
- ModelSEED rxn25588 (RXN-9462.g): UDP-galactose + Xyloglucans-Xylose = UDP + Xyloglucans-Galactose-3
- ModelSEED rxn44036: Xyloglucans-Xylose + UDP-D-galactopyranose = UDP + Xyloglucans-Galactose-3
